# pseudouridine kinase (Pseudouridine kinase, psuK, UniProt P30235)

Organism: Escherichia coli K-12
EC: 2.7.1.83

## Function
Carbohydrate transport and metabolism. Catalyzes the phosphorylation of pseudouridine to pseudouridine 5'-phosphate (PsiMP).

## Reactions catalysed
Pseudouridine + Adenosine triphosphate => Pseudouridine 5'-phosphate + Adenosine diphosphate + Hydrogen Ion